iNJ661: Glutamate Metabolism
Organism: Mycobacterium tuberculosis H37Rv
17 reactions and 22 genes.

1. 1-pyrroline-5-carboxylate dehydrogenase (P5CD), EC 1.5.1.12, 1.2.1.88
   1-Pyrroline-5-carboxylate + 2 H2O + Nicotinamide adenine dinucleotide → L-Glutamate + H+ + Nicotinamide adenine dinucleotide - reduced  (cytosol)
   Genes: (rocA [Rv1187] or rocA [Rv1187]) or (rocA [Rv1187] or rocA [Rv1187])

2. Glutamate racemase (GLUR), EC 5.1.1.3
   D-Glutamate ⇌ L-Glutamate  (cytosol)
   Genes: murI [Rv1338]

3. Glutamate dehydrogenase  NAD (GLUDxi), EC 1.4.1.3, 1.4.1.2, 1.4.1.4
   L-Glutamate + H2O + Nicotinamide adenine dinucleotide ⇌ 2-Oxoglutarate + H+ + Nicotinamide adenine dinucleotide - reduced + Ammonium  (cytosol)
   Genes: gdh [Rv2476c]

4. Glutamate synthase (NADPH) (GLUSy), EC 1.4.1.13
   2-Oxoglutarate + L-Glutamine + H+ + Nicotinamide adenine dinucleotide phosphate - reduced → 2 L-Glutamate + Nicotinamide adenine dinucleotide phosphate  (cytosol)
   Genes: gltB [Rv3859c] and gltD [Rv3858c]

5. Glutamate Decarboxylase (GLUDC), EC 4.1.1.15
   L-Glutamate + H+ → 4-Aminobutanoate + CO2  (cytosol)
   Genes: gadB [Rv3432c]

6. 4-aminobutyrate transaminase (ABTA), EC 2.6.1.19
   4-Aminobutanoate + 2-Oxoglutarate → L-Glutamate + Succinic semialdehyde  (cytosol)
   Genes: lat [Rv3290c] or gabT [Rv2589]

7. Gamma-glutamylcysteine synthetase (GLUCYS), EC 6.3.2.2
   ATP + L-Cysteine + L-Glutamate → ADP + Gamma-L-Glutamyl-L-cysteine + H+ + Phosphate  (cytosol)
   Genes: gshA [Rv3704c]

8. Glutamine synthetase (GLNS), EC 6.3.1.2
   ATP + L-Glutamate + Ammonium → ADP + L-Glutamine + H+ + Phosphate  (cytosol)
   Genes: glnA2 [Rv2222c] and glnA3 [Rv1878] and glnA4 [Rv2860c] and glnA1 [Rv2220]

9. Glutamine-fructose-6-phosphate transaminase (GF6PTA), EC 2.6.1.16
   D-Fructose 6-phosphate + L-Glutamine ⇌ D-Glucosamine 6-phosphate + L-Glutamate  (cytosol)
   Genes: glmS [Rv3436c]

10. 5-Oxoproline amidohydrolase (ATP-hydrolysing) (ir) (OPAH), EC 3.5.2.9
   5-Oxoproline + ATP + 2 H2O ⇌ ADP + L-Glutamate + H+ + Phosphate  (cytosol)
   Genes: oplA [Rv0266c]

11. Aspartate transaminase (ASPTA), EC 2.6.1.1
   2-Oxoglutarate + L-Aspartate ⇌ L-Glutamate + Oxaloacetate  (cytosol)
   Genes: aspB [Rv3565] or aspC [Rv0337c]

12. Nicotinate-mononucleotide adenylyltransferase (NADS2), EC 6.3.5.1
   ATP + Deamino-NAD+ + L-Glutamine + H2O → AMP + L-Glutamate + H+ + Nicotinamide adenine dinucleotide + Diphosphate  (cytosol)
   Genes: nadE [Rv2438c]

13. Succinate-semialdehyde dehydrogenase (NADP) (SSALy), EC 1.2.1.79, 1.2.1.16
   H2O + Nicotinamide adenine dinucleotide phosphate + Succinic semialdehyde → 2 H+ + Nicotinamide adenine dinucleotide phosphate - reduced + Succinate  (cytosol)
   Genes: gabD1 [Rv0234c] or (gabD2 [Rv1731] and gabD1 [Rv0234c]) or gabD2 [Rv1731]

14. Succinate-semialdehyde dehydrogenase (NAD) (SSALx), EC 1.2.1.16, 1.2.1.24
   H2O + Nicotinamide adenine dinucleotide + Succinic semialdehyde → 2 H+ + Nicotinamide adenine dinucleotide - reduced + Succinate  (cytosol)
   Genes: gabD2 [Rv1731] and gabD1 [Rv0234c]

15. Glutathione oxidoreductase (GTHOr), EC 1.8.1.7
   Oxidized glutathione + H+ + Nicotinamide adenine dinucleotide phosphate - reduced ⇌ 2 Reduced glutathione + Nicotinamide adenine dinucleotide phosphate  (cytosol)
   Genes: mtr [Rv2855]

16. Arginine decarboxylase (ARGDC), EC 4.1.1.19
   L-Arginine + H+ → Agmatine + CO2  (cytosol)
   Genes: Rv2531c

17. Agmatinase (AGMT), EC 3.5.3.11
   Agmatine + H2O → Putrescine + Urea  (cytosol)